Relations of Homo sapiens COX10 in PANTHER, through Pathway Commons
These relations were computed from reaction records, so a cited paper may support only one of the underlying steps.

COX10 catalyses a step that follows the step catalysed by FECH [PMID 3327432, 8078902, 8276824, 9177788, 11175906, 12928484 and 1 more].